Regulator: TH
Type: protein
Organism: Homo sapiens
Identifier: P07101
Protein name: Tyrosine 3-monooxygenase

Targets:
1. TH up-regulates the quantity of L-dopa (small molecule) by chemical modification. NBK536726
2. TH down-regulates the quantity of tyrosine (small molecule) by chemical modification. NBK536726